Curated chemical-gene interactions, Comparative Toxicogenomics Database
Organism: Oryctolagus cuniculus

Effects on cell and tissue processes:
- the compound results in decreased manganese ion transmembrane transport, in Reticulocytes, Cells, Cultured (PMID 8735697)
- the compound results in decreased manganese ion transmembrane transport, in Erythrocytes, Cells, Cultured (PMID 8735697)

Compound: Magnesium Chloride (MeSH D015636)
